MNXR187074: reaction in the MetaNetX namespace

Reaction: N-demethylindolmycin (MNXM1105093) + (2S)-2-amino-5-iminopentanoate (MNXM163957) = (2R,4E)-2-amino-5-({[(2S,3R)-2-hydroxy-3-(1H-indol-3-yl)butanamido]methanimidoyl}amino)pent-4-enoate (MNXM1363707) + H(+) (MNXM1)
Mass and charge balanced.
Compounds:
- N-demethylindolmycin (MNXM1105093; chebi:91178), C13H14N3O2, charge 1, SMILES C[C@H](C1=CNC2=CC=CC=C21)[C@@H]1OC(N)=[NH+]C1=O
- (2S)-2-amino-5-iminopentanoate (MNXM163957; metacycM:CPD-18938), C5H10N2O2, charge 0, SMILES N=CCC[C@H]([NH3+])C(=O)[O-]
- (2R,4E)-2-amino-5-({[(2S,3R)-2-hydroxy-3-(1H-indol-3-yl)butanamido]methanimidoyl}amino)pent-4-enoate (MNXM1363707; seedM:cpd35001), C18H23N5O4, charge 0, SMILES C[C@H](C1=CNC2=CC=CC=C21)[C@H](O)C(=O)NC(=N)N=CCC[C@H]([NH3+])C(=O)[O-]
- H(+) (MNXM1; mnx:PROTON), H, charge 1, SMILES [H+]

The same reaction in each source database:
- ModelSEED rxn46782: (2R,4E)-2-amino-5-({[(2S,3R)-2-hydroxy-3-(1H-indol-3-yl)butanamido]methanimidoyl}amino)pent-4-enoate = N-demethylindolmycin + (2S)-2-amino-5-iminopentanoate
